Caption: For M1 polarization, THP-1 cells were treated with PMA (320 nM) for 6 hours and then cultured with PMA plus LPS (10 ng/ml) and INFγ (20 ng/ml,) for another 42 hours. After replacement of culture medium, PMA-treated control macrophages (gray bar, n = 6) and M1 macrophages (blue bar, n = 6) were incubated under normoxic (21% O2) condition for 6 hours, or the M1 macrophages were incubated hypoxic (1% O2) conditions for 6 hours (red bar, n = 6). Metabolite levels are expressed as pmol/106 cell. *p<0.01 vs. PMA control, †p<0.05 vs. PMA control, §p<0.01 vs. M1 normoxia, ¶p<0.05 vs. M1 normoxia. 1,3BPG, 1,3-bisphosphoglycerate; 2PG, 2-phosphoglyceric acid; 3PG, 3-phosphoglyceric acid; 2OG, 2-oxoglutaric acid; 6PG, 6-phosphogluconic acid; DHAP, dihydroxyacetone phosphate; E4P, erythrose 4-phosphate; F1-6P, fructose 1,6-diphosphate; F6P, fructose 6-phosphate; FFA, free fatty acid; G1P, glucose 1-phosphate; G3P, glyceraldehyde 3-phosphate; G6P, glucose 6-phosphate; Glu, glucose; Gly, glycogen; PEP, phosphoenolpyruvic acid; R5P, ribose 5-phosphate; Ru5P, ribulose 5-phosphate; S7P, sedoheptulose 7-phosphate; Xu5P, xylulose 5-phosphate.
Paper: Increased Metabolite Levels of Glycolysis and Pentose Phosphate Pathway in Rabbit Atherosclerotic Arteries and Hypoxic Macrophage. Atsushi Yamashita, et al. PLoS One. 2014;9(1):e86426. PMC3900532, F5
Pathway figure: Increased Metabolite Levels of Glycolysis and Pentose Phosphate Pathway in Rabbit Atherosclerotic Arteries and Hypoxic Macrophage
